# Pigv, phosphatidylinositol glycan anchor biosynthesis, class V (Rattus norvegicus)

Lipid-related gene in the LIPID MAPS Proteome Database (LMP013538). Gene ID 366478. UniProt Q5KR61.

Synonyms: RGD1309526;
Alternate names: GPI mannosyltransferase 2; PIG-V; GPI-MT-II; GPI mannosyltransferase II; phosphatidylinositol glycan, class V; phosphatidylinositol-glycan biosynthesis class V protein;
Map Location: 5q36
EC Number: 2.4.1.-
Function: Alpha-1,6-mannosyltransferase involved in glycosylphosphatidylinositol-anchor biosynthesis. Transfers the second mannose to the glycosylphosphatidylinositol during GPI precursor assembly (By similarity)
Pathway: Glycolipid biosynthesis; glycosylphosphatidylinositol- anchor biosynthesis.
Ptm: Not N-glycosylated
Similarity: Belongs to the PIGV family
Subcellular Location: Endoplasmic reticulum membrane {ECO:0000250}; Multi-pass membrane protein .
KEGG pathways: Glycosylphosphatidylinositol(GPI)-anchor biosynthesis; GPI-anchor biosynthesis, core oligosaccharide; Metabolic pathways
Reactome pathways: Metabolism of proteins; Post-translational modification: synthesis of GPI-anchored proteins; Post-translational protein modification; Synthesis of glycosylphosphatidylinositol (GPI)
GO function: mannosyltransferase activity (IEA)
GO process: GPI anchor biosynthetic process (IEA)
GO component: endoplasmic reticulum membrane (IEA); integral component of membrane (IEA)
Domains: GPI_Mannosyltransferase_2